The p53 signaling pathway by binding and ubiquitylation of tumor-regulating proteins in GC
Functional roles of E3 ubiquitin ligases in gastric cancer. Mingliang Wang, et al. Oncol Lett. 2020 Oct;20(4):22. PMC7405480, F2

Regulation of the p53 signaling pathway by binding and ubiquitylation of tumor-regulating proteins in GC. The solid arrows represent activation, and flat-headed arrows represent inhibition. MKRN1 induces the ubiquitination and degradation of p14ARF and then downregulates the expression of MDM2. MDM2, PIRH2, TRIM59 and COP1 directly bind to p53, and they promote p53 degradation in the UPS to promote GC progression. Cullin1 facilitates P27 ubiquitination for degradation and then regulates cell cycle of GC. GC, gastric cancer; CRL4, cullin-RING ligase 4; COP1, constitutive photomorphogenic 1; MDM2, MDM2 proto-oncogene; MKRN1, makorin RING finger protein 1; p14ARF, tumor suppressor ARF; PIRH2, RING finger and CHY zinc-finger domain-containing 1; SPA1, suppressor of PHYA-1; TRIM59, tripartite motif; Ub, ubiquitin; UPS, ubiquitin-proteasome system. The solid arrows means activate, and the flat tipped arrows means inhibit.

Candidate Homo sapiens genes, from OCR of the figure and alias matching: MDM2, TRIM59, MKRN1, COP1
Candidate Mus musculus genes, from OCR of the figure and alias matching: Mdm2, Trim59, Mkrn1, Cop1
